Renin-Angiotensin System Pathway and Skeletal Muscle: A Complex Interaction
Sarcopenia and COVID-19: A Manifold Insight on Hypertension and the Renin Angiotensin System. Timur Ekiz, et al. Am J Phys Med Rehabil. 2020 Jul 9 :10.1097/PHM.0000000000001528. PMC7375181, F1

Renin-Angiotensin System Pathway and Skeletal Muscle: A Complex Interaction. Schematic drawing shows the classical (blue) and non-classical (yellow) pathway of the renin-angiotensin system and their multiple effects on the skeletal muscle. The pro-fibrotic/atrophic stimuli of the Ang II/AT1R axis are counterbalanced by the positive metabolic effects on the muscular tissue induced by the Ang 1-7/Mas receptor (MasR) axis. Of note, the ACEIs/ARBs modulate such an intricate “biochemical tangle” at specific and multiple levels with different consequences from each other, especially as regards the neuromuscular system. In+IR; insulin and insulin receptor, ARB; angiotensin (Ang) II receptor type I (AT1R) blocker, IGF-R; insulin-like growth factor receptor

Text mining of the figure suggests these Homo sapiens genes: ACE2, MME, IGF1R, FBN1, CCL28, TGFB1, TGFB2, TGFB3
